Phosphatidylethanolamine biosynthesis in Shewanella baltica (strain OS185)

Class: Phospholipid metabolism

Sub-pathway: phosphatidylethanolamine from CDP-diacylglycerol
Step 2 of 2: Phosphatidylserine decarboxylase proenzyme, gene psd (Shew185_3776), UniProt A6WSW1, EC 4.1.1.65
  a 1,2-diacyl-sn-glycero-3-phospho-L-serine + H(+) = a 1,2-diacyl-sn-glycero-3-phosphoethanolamine + CO2 [RHEA:20828]
  Cofactors: pyruvate
  Location: Cell membrane; Peripheral membrane protein
  Evidence for the pathway: by sequence model
